EDN1
Organism: Homo sapiens

Complexes listed under this subunit:
1. END1-ENDRA complex: EDN1, EDNRA [CORUM; PMID 7509919]
2. EDN1 x2 [Guide2Pharma, PDB; PMID 7647976; PDB:1t7h, PDB:6dk5]